microRNA: hsa-miR-4473
Species: Homo sapiens
Database: miRTarBase
Content: experimentally tested microRNA to target interactions; genes are those of the organism named

Weak evidence from HITS-CLIP, PMID 19536157 (1):
ABHD15

Weak evidence from HITS-CLIP, PMID 23706177 (1):
UBL3

Weak evidence from HITS-CLIP, PMID 23824327 (5):
C4orf36, RABAC1, RBM27, RPL14, UEVLD

Weak evidence from PAR-CLIP, PMID 20371350 (3):
PRC1, LRP12, KCNB1

Weak evidence from PAR-CLIP, PMID 21572407 (14):
ARHGEF26 ASB16 CLCN3 DEPDC1 JMY KLHL28 LIPA MB21D2 PURG RNF157 SFTPA1 TMEM101 TPD52 UBE2D2

Weak evidence from PAR-CLIP, PMID 22012620 (12):
- DSTYK (dual serine/threonine and tyrosine protein kinase)
- SOCS3 (suppressor of cytokine signaling 3)
- DIAPH2 (diaphanous related formin 2)
- SAR1B (secretion associated Ras related GTPase 1B)
- KCTD10 (potassium channel tetramerization domain containing 10)
- ESRP2 (epithelial splicing regulatory protein 2)
- TRIM71 (tripartite motif containing 71)
- NUP58 (nucleoporin 58)
- MALT1 (MALT1 paracaspase)
- CAPRIN2 (caprin family member 2)
- GALNT3 (polypeptide N-acetylgalactosaminyltransferase 3)
- CDC50A (cell division cycle 50 P4-ATPase accessory subunit A)

Weak evidence from PAR-CLIP, PMID 22100165 (6):
- GLCE (glucuronic acid epimerase)
- RAP1A (RAP1A, member of RAS oncogene family)
- UQCRB (ubiquinol-cytochrome c reductase binding protein)
- OSBPL8 (oxysterol binding protein like 8)
- ZNF75A (zinc finger protein 75A)
- FLT1 (fms related receptor tyrosine kinase 1)

Weak evidence from PAR-CLIP, PMID 23446348 (6):
- CEP170 (centrosomal protein 170)
- LMLN (leishmanolysin like peptidase)
- SPART (spartin)
- ZNF154 (zinc finger protein 154)
- ZMAT3 (zinc finger matrin-type 3)
- FEM1B (fem-1 homolog B)

Weak evidence from PAR-CLIP, PMID 23592263 (4):
IL6ST, THRA, WIPF2, ZNF800

Weak evidence from PAR-CLIP, PMID 24398324 (1):
CLIP1

Weak evidence from PAR-CLIP, PMID 26701625 (3):
ADD1, RNF4, ZBTB7A
